Organism: Shigella flexneri serotype 5b (strain 8401)

Sub-pathway: adenosylcobalamin from cob(II)yrinate a,c-diamide
Step 7 of 7: Adenosylcobinamide-GDP ribazoletransferase, gene cobS (SFV_2064), UniProt Q0T3C3, EC 2.7.8.26
  alpha-ribazole + adenosylcob(III)inamide-GDP = adenosylcob(III)alamin + GMP + H(+) [RHEA:16049]
  alpha-ribazole 5'-phosphate + adenosylcob(III)inamide-GDP = adenosylcob(III)alamin 5'-phosphate + GMP + H(+) [RHEA:23560]
  Cofactors: Mg(2+)
  Location: Cell inner membrane; Multi-pass membrane protein
  Evidence for the pathway: by sequence model

Sub-pathway: precorrin-2 from uroporphyrinogen III
Step 1 of 1: Siroheme synthase, gene cysG (SFV_3374), UniProt Q0SZU8, EC 2.1.1.107, 1.3.1.76, 4.99.1.4
  uroporphyrinogen III + 2 S-adenosyl-L-methionine = precorrin-2 + 2 S-adenosyl-L-homocysteine + H(+) [RHEA:32459]
  precorrin-2 + NAD(+) = sirohydrochlorin + NADH + 2 H(+) [RHEA:15613]
  siroheme + 2 H(+) = sirohydrochlorin + Fe(2+) [RHEA:24360]
  Function: Multifunctional enzyme that catalyzes the SAM-dependent methylations of uroporphyrinogen III at position C-2 and C-7 to form precorrin-2 via precorrin-1. Then it catalyzes the NAD-dependent ring dehydrogenation of precorrin-2 to yield sirohydrochlorin. Finally, it catalyzes the ferrochelation of sirohydrochlorin to yield siroheme.
  Evidence for the pathway: by sequence model

Sub-pathway: sirohydrochlorin from precorrin-2
Step 1 of 1: Siroheme synthase, gene cysG (SFV_3374), UniProt Q0SZU8, EC 2.1.1.107, 1.3.1.76, 4.99.1.4
  uroporphyrinogen III + 2 S-adenosyl-L-methionine = precorrin-2 + 2 S-adenosyl-L-homocysteine + H(+) [RHEA:32459]
  precorrin-2 + NAD(+) = sirohydrochlorin + NADH + 2 H(+) [RHEA:15613]
  siroheme + 2 H(+) = sirohydrochlorin + Fe(2+) [RHEA:24360]
  Evidence for the pathway: by sequence model

Pathway: adenosylcobalamin biosynthesis (cofactor biosynthesis) in Shigella flexneri serotype 5b (strain 8401).
